photosynthesis light reactions

Source: MetaCyc pathway diagram

Processes:
1. NADP+ + 2 a reduced ferredoxin [iron-sulfur] cluster [extracellular region] + H+ => 2 an oxidized ferredoxin [iron-sulfur] cluster [extracellular region] + NADPH
   catalysed by: PetH [thylakoid membrane]; ferredoxin-NADP+ oxidoreductase
2. an oxidized ferredoxin [iron-sulfur] cluster [chloroplast stroma] + hν + a reduced plastocyanin [chloroplast thylakoid lumen] => an oxidized plastocyanin [chloroplast thylakoid lumen] + a reduced ferredoxin [iron-sulfur] cluster [chloroplast stroma]
   catalysed by: PSI (PSI-N, PSI-G, PsaB, PsaA, PsaC, Photosystem I reaction center subunit IV B, PSI-K, PSI-D1, Photosystem I subunit O, PSI-L, PSI-F, PSI-H1); PS I (PsaB, PsaA, PsaD, PsaL, PsaK, PSI-C, PsaI, PsaJ, PsaF, PsaE); photosystem I (Photosystem I reaction center subunit PsaK 2, PsaD, PsaE, PsaF, PsaJ, Photosystem I reaction center subunit PsaK 1, PsaM, PsaL, PsaL, PsaB, PsaA, PsaC); photosystem I (PsaB, PsaC, Photosystem I reaction center subunit IV, PsaA, PSI-F, Photosystem I reaction center subunit VI, Photosystem I reaction centre, subunit VIII, PsaJ, PSI-K, Photosystem I reaction center subunit XI, PsaN, Photosystem I subunit O, Photosystem I reaction center subunit II, PSI-G); PsaC [chloroplast]
3. 2 H2O [chloroplast thylakoid lumen] + 2 a plastoquinone [chloroplast thylakoid membrane] + 4 H+ [chloroplast stroma] + hν <=> 4 H+ [chloroplast thylakoid lumen] + O2 [chloroplast thylakoid lumen] + 2 a plastoquinol [chloroplast thylakoid membrane]
   catalysed by: PSII (PsbA, PsbP domain-containing protein 3, PsbP domain-containing protein 2, PsbQ, PsbS, PsbP domain-containing protein 1, PsbI, PsbP domain-containing protein 6, PsbP domain-containing protein 5, PsbP domain-containing protein 4, PsbW, PsbD, PsbC, PsbX, PsbB, PsbE, PsbR, PsbO, PsbH, PsbY); photosystem II (PsbT, CP43, Major light-harvesting complex II protein m7, Photosystem II reaction center W protein, Chlorophyll a-b binding protein CP29, Chlorophyll a-b binding protein of LHCII, Chlorophyll a-b binding protein of LHCII, PsbM, PsbB, Light-harvesting chlorophyll-a/b binding protein LhcII-1.3, PsbA, Oxygen-evolving enhancer protein 1, Chlorophyll a-b binding protein of LHCII, PsbH, Oxygen-evolving enhancer protein 3, Chlorophyll a-b binding protein of LHCII, PsbK, CP26, Light-harvesting chlorophyll-a/b binding protein LhcII-3, PsbZ, PsbE, 10 kDa photosystem II polypeptide, PsbL, PsbD, Chloropyll a-b binding protein of LHCII, PsbJ, Oxygen-evolving enhancer protein 2 of photosystem II, Chloropyll a-b binding protein of LHCII type I); photosystem II (PsbK, photosystem II 11 kD protein, PsbT, PsbL, PsbC, PsbB, PsbO, PsbF, PsbH, PsbM, PsbU, PsbI, PsbJ, PsbV, PsbW, PsbD, PsbN, PsbX, Photosystem Q(B) protein 1, PsbE); PS II (PsbH, PsbU, PsbT, PsbB, PsbL, PsbF, PsbE, PsbK, PsbO, PsbN, PsbX, PsbM, PsbW, PsbV, PsbJ, D2 protein, PsbI, PsbC, D1 protein)
4. 2 an oxidized plastocyanin [chloroplast thylakoid lumen] + a plastoquinol [chloroplast thylakoid membrane] + 2 H+ [chloroplast stroma] => 2 a reduced plastocyanin [chloroplast thylakoid lumen] + 4 H+ [chloroplast thylakoid lumen] + a plastoquinone [chloroplast thylakoid membrane]
   catalysed by: Cyt b6f complex (PetL, PetN, PetM, PetD, PetC, PetG, PetB, PetA); cytochrome b6f complex (PetG, PetD, PetA, PetM, PetB, PetN, PetC)

Identifier: PWY-101
